Transcriptional regulation of the cytoprotective phase 2 genes under control of the transcriptional factor nuclear factor-E2 p45-related factor 2 (Nrf2)
Neuroprotective Effects of Sulforaphane after Contusive Spinal Cord Injury. Andrea L. Benedict, et al. J Neurotrauma. 2012 Nov 1;29(16):2576-2586. PMC3495118, F1

Transcriptional regulation of the cytoprotective phase 2 genes under control of the transcriptional factor nuclear factor-E2 p45-related factor 2 (Nrf2). Inducers such as sulforaphane (SF) modify specific reactive cysteine residues of the repressor of the Nrf2 transcription factor Kelch-like ECH-associated protein 1 (Keap1).– Keap1 functions to sequester Nrf2 in the cytoplasm and to target Nrf2 for degradation via the 26S proteasome by association with the ubiquitin ligase Cullin 3-based E3 ligase (Cul3). Once Keap1 is modified by SF, Nrf2 is able to bypass the proteasomal degradation pathway and translocate to the nucleus, where it binds in conjunction with small Maf (sMaf) proteins to the antioxidant response elements (ARE) in the upstream regulatory regions of cytoprotective gene promoters. These genes encode proteins and enzymes that protect against oxidants, electrophiles, and radiation. The nuclear factor-κB (NF-κB) proinflammatory pathway can also be disrupted by SF through inhibition of IκB phosphorylation, thus blocking NF-κB translocation to the nucleus,, or by directly interacting with cysteine residues in the DNA-binding region of the NF-κB transcription factor.

Text mining of the figure suggests these Homo sapiens genes: SF, CS, CUL3, KEAP1
